Organism: Homo sapiens
Source: DisGeNet, disease

Members (59):
ABCB1, ADRA2A, AKT1, ALB, AUTS2, BDNF, CHD2, CHRM1, CHRM2, CNTNAP2, ERN1, FLNA, FOLR1, FOS, FOSB, GABRB3, GFAP, GPX1, GRIN2A, GRIN2B, GRM1, HCN1, ILK, KCNAB2, KCNH1, KCNQ2, L2HGDH, MEF2C, NPY, NPY2R, OPRD1, OPRM1, P2RX2, P2RX4, PCDH19, POLG, POMC, RAB39B, SCN1A, SCN2A, SCN8A, SELENOW, SLC12A2, SLC12A5, SLC1A1, SLC1A2, SLC1A3, SLC4A10, SPARCL1, STAMBP
STX1B, SYNGAP1, TGFB1, TSC1, TSC2, TXNRD1, UBE3A, VDAC1, VDAC2

Category: Awakening Epilepsy